Pathway: riboflavin biosynthesis
Organism: Corynebacterium kroppenstedtii (strain DSM 44385 / JCM 11950 / CIP 105744 / CCUG 35717)

Class: Cofactor biosynthesis

Sub-pathway: riboflavin from 2-hydroxy-3-oxobutyl phosphate and 5-amino-6-(D-ribitylamino)uracil
Step 1 of 2: 6,7-dimethyl-8-ribityllumazine synthase, gene ribH (ckrop_0975), UniProt C4LIS3, EC 2.5.1.78
  (2S)-2-hydroxy-3-oxobutyl phosphate + 5-amino-6-(D-ribitylamino)uracil = 6,7-dimethyl-8-(1-D-ribityl)lumazine + phosphate + 2 H2O + H(+) [RHEA:26152]
  Evidence for the pathway: by sequence model
